MNXR160437: Omega-3 desaturase (22:6(4Z,7Z,10Z,13Z,16Z,19Z)/18:3(9Z,12Z,15Z))(PC sn-2)

Reaction: Phosphatidylcholine(22:6(4Z,7Z,10Z,13Z,16Z,19Z)/18:2(9Z,12Z)) (MNXM1093814) + 2 NADH (MNXM10) + 2 Ferricytochrome b5 (MNXM726596) + O2 (MNXM735438) = Phosphatidylcholine(22:6(4Z,7Z,10Z,13Z,16Z,19Z)/18:3(9Z,12Z,15Z)) (MNXM1093815) + 2 Ferrocytochrome b5 (MNXM726614) + 2 NAD(+) (MNXM8) + 2 H2O (WATER)
Not balanced or not checked.
Compounds:
- Phosphatidylcholine(22:6(4Z,7Z,10Z,13Z,16Z,19Z)/18:2(9Z,12Z)) (MNXM1093814; biggM:pc226n3182n6)
- NADH (MNXM10; chebi:57945), C21H27N7O14P2, charge -2, SMILES NC(=O)C1=CN([C@@H]2O[C@H](COP(=O)([O-])OP(=O)([O-])OC[C@H]3O[C@@H](N4C=NC5=C4N=CN=C5N)[C@H](O)[C@@H]3O)[C@@H](O)[C@H]2O)C=CC1
- Ferricytochrome b5 (MNXM726596; biggM:ficytb5)
- O2 (MNXM735438; chebi:15379), O2, charge 0, SMILES O=O
- Phosphatidylcholine(22:6(4Z,7Z,10Z,13Z,16Z,19Z)/18:3(9Z,12Z,15Z)) (MNXM1093815; biggM:pc226n3183n3)
- Ferrocytochrome b5 (MNXM726614; biggM:focytb5)
- NAD(+) (MNXM8; chebi:57540), C21H26N7O14P2, charge -1, SMILES NC(=O)C1=CC=C[N+]([C@@H]2O[C@H](COP(=O)([O-])OP(=O)([O-])OC[C@H]3O[C@@H](N4C=NC5=C4N=CN=C5N)[C@H](O)[C@@H]3O)[C@@H](O)[C@H]2O)=C1
- H2O (WATER; mnx:WATER), H2O, charge 0, SMILES [H]O[H]

The same reaction in each source database:
- BiGG PCW3DS_DHA_ALNA_sn2_c (Omega-3 desaturase (22:6(4Z,7Z,10Z,13Z,16Z,19Z)/18:3(9Z,12Z,15Z))(PC sn-2)): 2 H2O H2O + 2 Nicotinamide adenine dinucleotide + 2 Ferrocytochrome b5 + Phosphatidylcholine(22:6(4Z,7Z,10Z,13Z,16Z,19Z)/18:3(9Z,12Z,15Z)) = 2 Nicotinamide adenine dinucleotide - reduced + O2 O2 + 2 Ferricytochrome b5 + Phosphatidylcholine(22:6(4Z,7Z,10Z,13Z,16Z,19Z)/18:2(9Z,12Z))
